Muscarinic acetylcholine receptors

Organism: Homo sapiens
Source: Reactome R-HSA-390648

Part of: Amine ligand-binding receptors

Muscarinic acetylcholine (mAChRs) receptors were so named because they are more sensitive to muscarine than to nicotine (Ishii M and Kurachi Y, 2006). Their counterparts are nicotinic acetylcholine receptors (nAChRs), ion channels receptors that are also important in the autonomic nervous system. Many drugs can manipulate these two distinct receptors by acting as selective agonists or antagonists. mAChRs bind to the bioamine acetylcholine, have a widespread tissue distribution and are involved in the control of numerous central and peripheral physiological responses, particularly voluntary muscle contraction. They are also major targets for drugs in human diseases such as Alzheimer's, Parkinson's and schizophrenia. This family of G-protein coupled receptors consists of five members designated M1-M5 and are sub-divided into two groups based on their primary coupling to G proteins. M2 and M4 receptors couple to Gi/o proteins and M1, M3 and M5 receptors couple to Gq/11 proteins (Caulfield MP and Birdsall NJ, 1998).
PMID: 9647869, 17073660

Steps (the source gives no order):

1. CHRM2,4 bind acetylcholine
M2 muscarinic receptors (Peralta EG et al, 1987) are located in the heart, where they act to slow the heart rate down to normal sinus rhythm after stimulatory actions of the sympathetic nervous system. This is achieved by slowing the speed of depolarization. M4 muscarinic receptors are expressed in the CNS (Peralta EG et al, 1987). Both receptors act via Gi proteins, causing a decrease in cAMP in the cell and generally leading to inhibitory-type effects (Bräuner-Osborne H and Brann MR, 1996).
Equation: CHRM2,CHRM4 [plasma membrane] + AcCho [extracellular region] -> CHRM2,CHRM4:AcCho [plasma membrane]
Where:
  CHRM2,CHRM4 = any of CHRM2, CHRM4
  AcCho = acetylcholine
  CHRM2,CHRM4:AcCho = complex of CHRM2,CHRM4, AcCho
PMID: 8925880, 3443095
Leads on, in another pathway, to: Liganded Gi-activating GPCRs bind inactive heterotrimeric G-protein Gi (in G alpha (i) signalling events)

2. CHRM4 binds CHRM4 antagonists
CHRM4 is found mainly in the brain and CNS where it plays a central role in regulating dopamine signaling and release in the basal ganglia (Moehle & Conn 2019). It is also found in the intestine and the eye, as well as many other tissues. CHRM4 act via a Gi signalling pathway, which causes a decrease in intracellular cAMP leading to inhibitory-type effects (Caulfield & Birdsall 1998). Dicyclomine, is a medication that is used to treat intestinal spasms in conditions such as irritable bowel syndrome. Oxyphenonium is an antimuscarinic drug used to treat gastric and duodenal ulcers and to relieve visceral spasms. Tropicamide is an antimuscarinic drug that produces short acting mydriasis (dilation of the pupil) and cycloplegia (paralysis of the ciliary muscles of the eye) when applied as eye drops to allow better examination of the eye.
Equation: CHRM4 [plasma membrane] + CHRM4 antagonists [extracellular region] -> CHRM4:CHRM4 antagonists [plasma membrane]
Where:
  CHRM4 antagonists = any of tropicamide, dicyclomine, oxyphenonium
  tropicamide = tropicamide [Guide to Pharmacology:7319]
  dicyclomine = dicyclomine [Guide to Pharmacology:355]
  oxyphenonium = oxyphenonium [Guide to Pharmacology:7257]
  CHRM4:CHRM4 antagonists = complex of CHRM4, CHRM4 antagonists
PMID: 9647869, 31211471

3. CHRM1,3,5 bind CHRM1,3,5 antagonists
A muscarinic receptor (CHRM) antagonist is a type of anticholinergic agent that blocks the activity of human muscarinic acetylcholine receptors 1-5 (Caulfield & Birdsall 1998, Dorje et al. 1991, Bolden & Richelson 1992). Muscarinic antagonists reduce the activation of the parasympathetic nervous system. The normal function of the parasympathetic system is often described as "rest-and-digest", and includes slowing of the heart, narrowing of airways, an increased digestion rate, promotion of urination, and sexual arousal. Most muscarinic antagonists are synthetic but two of the most commonly used ones are belladonna alkaloids (from deadly nightshade plants), namely scopolamine and atropine. Scopolamine is used to treat motion sickness (Golding & Gresty 2015) whereas atropine can counter organophosphate poisoning (Bajracharya et al. 2016). Both are used for comsetic purposes to promote pupil dilation (Tran et al. 2018).
Muscarinic antagonists are widely used in the treatment of low heart rate (Harvey 2012), overactive bladder (Nadeau et al. 2014, Franco et al. 2020), peptic and gastric ulcers (Ehlert et al. 2012, Shamburek & Schubert 1993), asthma and COPD (Alagha et al. 2014), and neurological problems such as Parkinson's disease (Ztaou & Amalric 2019) and Alzheimer's disease (Clader & Wang 2005).
Equation: CHRM1,3,5 [plasma membrane] + CHRM1,3,5 antagonists [extracellular region] -> CHRM1,3,5:CHRM1,3,5 antagonists [plasma membrane]
Where:
  CHRM1,3,5 = any of CHRM1, CHRM5, CHRM3
  CHRM1,3,5 antagonists = any of YM-905, GSK573719A, mepenzolate, KABI-2234, hyoscine, TD4208, atropine, UK-88525, Endep®, clidinium, BA-679-BR, ipratropium, oxybutynin, NMS, AHR-504, pirenzepine, biperiden, propantheline, dosulepin, LAS W-330
  YM-905 = solifenacin [Guide to Pharmacology:7483]
  GSK573719A = umeclidinium [Guide to Pharmacology:7354]
  mepenzolate = mepenzolic acid [Guide to Pharmacology:10470]
  KABI-2234 = tolterodine [Guide to Pharmacology:360]
  hyoscine = scopolamine [Guide to Pharmacology:330]
  TD4208 = revefenacin [Guide to Pharmacology:10129]
  atropine = atropine [Guide to Pharmacology:320]
  UK-88525 = darifenacin [Guide to Pharmacology:321]
  Endep® = amitriptyline [Guide to Pharmacology:200]
  clidinium = clidinium [Guide to Pharmacology:366]
  BA-679-BR = tiotropium [Guide to Pharmacology:367]
  ipratropium = ipratropium [Guide to Pharmacology:325]
  oxybutynin = oxybutynin [Guide to Pharmacology:359]
  NMS = N-methyl scopolamine [Guide to Pharmacology:316]
  AHR-504 = glycopyrrolate [Guide to Pharmacology:7459]
  pirenzepine = pirenzepine [Guide to Pharmacology:328]
  biperiden = biperiden [Guide to Pharmacology:7128]
  propantheline = propantheline [Guide to Pharmacology:329]
  dosulepin = dosulepin [Guide to Pharmacology:7549]
  LAS W-330 = aclidinium [Guide to Pharmacology:7449]
  CHRM1,3,5:CHRM1,3,5 antagonists = complex of CHRM1,3,5, CHRM1,3,5 antagonists
PMID: 22222704, 29715053, 24839481, 32007426, 22222706, 1346637, 24587893, 16250841, 30825602, 9647869, 1994002, 8097411, 25502048, 28327676

4. CHRM1,3,5 bind acetylcholine
The M1 receptor (Peralta EG et al, 1987) is found in exocrine glands and the CNS. It mediates slow excitatory postsynaptic potential (EPSP) at the ganglion in the postganglionic nerve. The M3 receptor (Peralta EG et al, 1987) is found in smooth muscle of the blood vessels and in the lungs. M3 mediates vascular relaxation (by activating vascular endothelial cells causing increased NO synthesis) and lung constriction (by coupling to Gq protein causing increased intracellular calcium). The location of the M5 receptor is not well known but thought to be in the CNS.
All of these three receptors couple with Gq/11 protein which use the upregulation of phospholipase C and therefore inositol trisphosphate and intracellular calcium as a signaling mechanism (Bräuner-Osborne H and Brann MR, 1996).
Equation: AcCho [extracellular region] + CHRM1,3,5 [plasma membrane] -> CHRM1,3,5:AcCho [plasma membrane]
Where:
  CHRM1,3,5:AcCho = complex of AcCho, CHRM1,3,5
PMID: 8925880, 3272174, 3443095
Leads on, in another pathway, to: Liganded Gq-activating GPCRs bind inactive heterotrimeric Gq (in G alpha (q) signalling events)

5. CHRM2 binds CHRM2 antagonists
The M2 muscarinic receptors (CHRM2) are expressed mainly in the heart but also in many other tissues. Here, they act to slow the heart rate down by slowing the speed of depolarization. CHRM2 act via a Gi signalling pathway, which causes a decrease in intracellular cAMP leading to inhibitory-type effects (Caulfield & Birdsall 1998). Inhibition of CHRM2 for example by atropine or hyoscyamine will cause a rise in heart rate (Bagshaw et al. 1970).
Equation: CHRM2 antagonists [extracellular region] + CHRM2 [plasma membrane] -> CHRM2:CHRM2 antagonists [plasma membrane]
Where:
  CHRM2 antagonists = any of atropine, ipratropium, dicyclomine, diphenhydramine, hyoscyamine
  diphenhydramine = diphenhydramine [Guide to Pharmacology:1224]
  hyoscyamine = hyoscyamine [PubChem Compound:154417]
  CHRM2:CHRM2 antagonists = complex of CHRM2 antagonists, CHRM2
PMID: 5497851, 9647869

Genes (5): CHRM1, CHRM2, CHRM3, CHRM4, CHRM5